Relations of Homo sapiens GPR182 in Comparative Toxicogenomics Database, through Pathway Commons

GPR182 is affected by (+)-catechin [PMID 24763279]; atrazine [PMID 22378314]; benzo[a]pyrene [PMID 27901495]; dioxygen [PMID 16474185]; gold molecular entity [PMID 34973136]; paracetamol [PMID 22230336]; valproic acid [PMID 29154799].